Subunit: CSTA
Organism: Homo sapiens

Complexes listed under this subunit:
- CSTA x2 [PDB; PDB:1n9j]
- CTSV x2, CSTA x2 [PDB; PDB:3kfq]
- CSTA x3, CTSL x3 [PDB; PDB:3kse]